Compound: 1-Diphosinositol pentakisphosphate
KEGG compound C11174
Also called: D-myo-Inositol, 2,3,4,5,6-pentakis(dihydrogen phosphate) 1-(trihydrogen diphosphate); Diphospho-myo-inositol pentakisphosphate; 1D-myo-Inositol 1-diphosphate 2,3,4,5,6-pentakisphosphate

[Properties]
  Formula: C6H19O27P7
  Exact mass: 739.8277
  Mol weight: 740.02

[Reactions]
  ATP + Phytic acid <=> ADP + 1-Diphosinositol pentakisphosphate (R05799, EC 2.7.4.24)
  ATP + 1-Diphosinositol pentakisphosphate <=> ADP + 1D-myo-Inositol 1,5-bis(diphosphate) 2,3,4,6-tetrakisphosphate (R10548, EC 2.7.4.21)

[Pathways]
  Inositol phosphate metabolism (map00562)
  Metabolic pathways (map01100)
  Phosphatidylinositol signaling system (map04070)

[Cross-references]
  CAS: 148077-18-3
  PubChem: 13356
  ChEBI: 62919
  PDB-CCD: O81[PDBj]
  J-GLOBAL: J1.026.048E
